UQCRC1 (Homo sapiens): relations recorded in Recon X
These relations were computed from reaction records, so a cited paper may support only one of the underlying steps.

UQCRC1 catalyses a step that follows the step catalysed by ALDH1B1 [PMID 10453733, 11047755]; ALDH2 [PMID 10453733, 11047755]; ALDH3A2 [PMID 10453733, 11047755]; ALDH7A1 [PMID 10453733, 11047755]; ALDH9A1 [PMID 10453733, 11047755]; CYB5D1 [PMID 18831974]; SUOX [PMID 14729666]; VNN1 [PMID 10453733, 11047755]; VNN2 [PMID 10453733, 11047755]; VNN3P [PMID 10453733, 11047755].
UQCRC1 catalyses a step that precedes the step catalysed by ALDH1B1 [PMID 10453733, 11047755]; ALDH2 [PMID 10453733, 11047755]; ALDH3A2 [PMID 10453733, 11047755]; ALDH7A1 [PMID 10453733, 11047755]; ALDH9A1 [PMID 10453733, 11047755]; CYB5D1 [PMID 18831974]; SUOX [PMID 14729666]; VNN1 [PMID 10453733, 11047755]; VNN2 [PMID 10453733, 11047755]; VNN3P [PMID 10453733, 11047755].
UQCRC1 controls consumption of ferrocytochrome c; phenylacetaldehyde [PMID 17379813, 18621017]; phenylacetate [PMID 17379813, 18621017].
UQCRC1 controls production of ferricytochrome c; phenylacetaldehyde [PMID 17379813, 18621017]; phenylacetate [PMID 17379813, 18621017].
UQCRC1 is in a complex with CYC1 [PMID 10066163, 14681455, 16937356, 28844695]; UQCR10 [PMID 10066163, 14681455, 16937356, 28844695]; UQCR11 [PMID 10066163, 14681455, 16937356, 28844695]; UQCRB [PMID 10066163, 14681455, 16937356, 28844695]; UQCRC2 [PMID 10066163, 14681455, 16937356, 28844695]; UQCRFS1; UQCRH [PMID 10066163, 14681455, 16937356, 28844695]; UQCRQ [PMID 10066163, 14681455, 16937356, 28844695].